Riboflavin biosynthesis in Cytophaga hutchinsonii (strain ATCC 33406 / DSM 1761 / CIP 103989 / NBRC 15051 / NCIMB 9469 / D465)

Class: Cofactor biosynthesis

Sub-pathway: 2-hydroxy-3-oxobutyl phosphate from D-ribulose 5-phosphate
Step 1 of 1: Riboflavin biosynthesis protein RibBA, gene ribBA (CHU_0931), UniProt Q11WK6, EC 4.1.99.12, 3.5.4.25
  D-ribulose 5-phosphate = (2S)-2-hydroxy-3-oxobutyl phosphate + formate + H(+) [RHEA:18457]
  GTP + 4 H2O = 2,5-diamino-6-hydroxy-4-(5-phosphoribosylamino)-pyrimidine + formate + 2 phosphate + 3 H(+) [RHEA:23704]
  Cofactors: Mg(2+), Mn(2+), Zn(2+)
  Function: Catalyzes the conversion of D-ribulose 5-phosphate to formate and 3,4-dihydroxy-2-butanone 4-phosphate.
  Function: Catalyzes the conversion of GTP to 2,5-diamino-6-ribosylamino-4(3H)-pyrimidinone 5'-phosphate (DARP), formate and pyrophosphate.
  Evidence for the pathway: by sequence model

Sub-pathway: 5-amino-6-(D-ribitylamino)uracil from GTP
Step 1 of 4: Riboflavin biosynthesis protein RibBA, gene ribBA (CHU_0931), UniProt Q11WK6, EC 4.1.99.12, 3.5.4.25
  D-ribulose 5-phosphate = (2S)-2-hydroxy-3-oxobutyl phosphate + formate + H(+) [RHEA:18457]
  GTP + 4 H2O = 2,5-diamino-6-hydroxy-4-(5-phosphoribosylamino)-pyrimidine + formate + 2 phosphate + 3 H(+) [RHEA:23704]
  Cofactors: Mg(2+), Mn(2+), Zn(2+)
  Evidence for the pathway: by sequence model

Sub-pathway: riboflavin from 2-hydroxy-3-oxobutyl phosphate and 5-amino-6-(D-ribitylamino)uracil
Step 1 of 2: 6,7-dimethyl-8-ribityllumazine synthase, gene ribH (CHU_3720), UniProt Q11NR0, EC 2.5.1.78
  (2S)-2-hydroxy-3-oxobutyl phosphate + 5-amino-6-(D-ribitylamino)uracil = 6,7-dimethyl-8-(1-D-ribityl)lumazine + phosphate + 2 H2O + H(+) [RHEA:26152]
  Function: Catalyzes the formation of 6,7-dimethyl-8-ribityllumazine by condensation of 5-amino-6-(D-ribitylamino)uracil with 3,4-dihydroxy-2-butanone 4-phosphate. This is the penultimate step in the biosynthesis of riboflavin.
  Evidence for the pathway: by sequence model
